MNXR118466: tRNA(cytosine8) aminohydrolase

Reaction: a cytosine8 in tRNA + H(+) + H2O = a uracil8 in tRNA + NH4(+)
Mass and charge balanced.
Compounds:
- a cytosine8 in tRNA (MNXM114620; metacycM:Cytosine-8-In-tRNAs), C9H11N3O11P2*2, charge -2, SMILES [*]OP(=O)([O-])OC[C@H]1O[C@@H](N2C=CC(N)=NC2=O)[C@H](O)[C@@H]1OP(=O)([O-])O[*]
- H(+) (MNXM1; mnx:PROTON), H, charge 1, SMILES [H+]
- H2O (WATER; mnx:WATER), H2O, charge 0, SMILES [H]O[H]
- a uracil8 in tRNA (MNXM114632; metacycM:Uracil-8-In-tRNAs), C9H10N2O12P2*2, charge -2, SMILES [*]OP(=O)([O-])OC[C@H]1O[C@@H](N2C=CC(=O)NC2=O)[C@H](O)[C@@H]1OP(=O)([O-])O[*]
- NH4(+) (MNXM729302; chebi:28938), H4N, charge 1, SMILES [H][N+]([H])([H])[H]
EC numbers: 3.5.4.35 (tRNA(cytosine(8)) deaminase)

The same reaction in each source database:
- MetaCyc RXN-13995 (tRNA(cytosine8) aminohydrolase): H+ + a cytosine8 in tRNA + H2O = a uracil8 in tRNA + ammonium
